D-alanine biosynthesis in Stutzerimonas stutzeri (strain A1501) (Pseudomonas stutzeri)

Class: Amino-acid biosynthesis

Sub-pathway: D-alanine from L-alanine
Step 1 of 1: Alanine racemase, gene alr (PST_3651), UniProt A4VQM5, EC 5.1.1.1
  L-alanine = D-alanine [RHEA:20249]
  Cofactors: pyridoxal 5'-phosphate
  Evidence for the pathway: by sequence model
